Data on one enzyme class from the literature (BRENDA) (part 8 of 8)
Reaction: L-tryptophan + tetrahydrobiopterin + O2 = 5-hydroxy-L-tryptophan + 4a-hydroxytetrahydrobiopterin
Natural substrates and products in Schmidtea mediterranea: L-tryptophan + tetrahydrobiopterin + O2 -> 5-hydroxy-L-tryptophan + 4a-hydroxytetrahydrobiopterin [Lambrus 2015]
Function in Schmidtea mediterranea: physiological function (the enzyme is required for eye melanogenesis and essential for photoreceptor pigmentation after regeneration) [Lambrus 2015]
Source tissue in Schmidtea mediterranea: eye [Lambrus 2015]
Natural substrates and products in Mus musculus C57BL/6: L-tryptophan + tetrahydrobiopterin + O2 -> 5-hydroxy-L-tryptophan + 4a-hydroxytetrahydrobiopterin (the enzyme is responsible for serotonin biosynthesis) [Clark 2008]
Substrates and products in Mus musculus C57BL/6: L-tryptophan + tetrahydrobiopterin + O2 -> 5-hydroxy-L-tryptophan + 4a-hydroxytetrahydrobiopterin [Clark 2008]

Enzyme: EC 1.14.16.4: tryptophan 5-monooxygenase.
Protein in Schmidtea mediterranea: studied in [Lambrus 2015]
Names used in Schmidtea mediterranea: TPH [Lambrus 2015]; tryptophan hydroxylase [Lambrus 2015]
Protein in Callithrix jacchus / Cephalopachus bancanus / Gorilla gorilla / Hylobates agilis / Macaca fuscata / Mandrillus sphinx / Otolemur crassicaudatus / Pongo pygmaeus: studied in [Hong 2007]
Names used in Callithrix jacchus / Cephalopachus bancanus / Gorilla gorilla / Hylobates agilis / Macaca fuscata / Mandrillus sphinx / Otolemur crassicaudatus / Pongo pygmaeus: TPH2 [Hong 2007]; tryptophan hydroxylase 2 [Hong 2007]
Protein in Mus musculus C57BL/6: C57/BL6 mice [Clark 2008]
Protein in no activity in Rattus norvegicus: PC-12 cells [Chen 2008]

References:
[Hong 2007] Hong, K.W.; Sugawara, Y.; Hasegawa, H.; Hayasaka, I.; Hashimoto, R.; Ito, S.; Inoue-Murayama, M. A new gain-of-function allele in chimpanzee tryptophan hydroxylase 2 and the comparison of its enzyme activity with that in humans and rats (2007), Neurosci. Lett., 412, 195-200.
[Clark 2008] Clark, J.A.; Flick, R.B.; Pai, L.Y.; Szalayova, I.; Key, S.; Conley, R.K.; Deutch, A.Y.; Hutson, P.H.; Mezey, E. Glucocorticoid modulation of tryptophan hydroxylase-2 protein in raphe nuclei and 5-hydroxytryptophan concentrations in frontal cortex of C57/Bl6 mice (2008), Mol. Psychiatry, 13, 498-506.
[Chen 2008] Chen, G.L.; Miller, G.M. Rhesus monkey tryptophan hydroxylase-2 coding region haplotypes affect mRNA stability (2008), Neuroscience, 155, 485-491.
[Lambrus 2015] Lambrus, B.G.; Cochet-Escartin, O.; Gao, J.; Newmark, P.A.; Collins, E.M.; Collins, J.J. Tryptophan hydroxylase is required for eye melanogenesis in the planarian Schmidtea mediterranea (2015), PLoS ONE, 10, e0127074 .